MNXR196883: aryl sulfotransferase

Reaction: indoxyl sulfate + adenosine 3',5'-bisphosphate + H(+) = 3'-phosphoadenylyl sulfate + indoxyl
Mass and charge balanced.
EC numbers: 2.8.2.1 (aryl sulfotransferase)

The same reaction in each source database:
- MetaCyc RXN-15587: 3'-phosphoadenylyl-sulfate + indoxyl => adenosine 3',5'-bisphosphate + indoxyl sulfate + H+
- Rhea 82887: indoxyl + 3'-phosphoadenylyl sulfate = indoxyl sulfate + adenosine 3',5'-bisphosphate + H(+)
- VMH INDSF: Phosphoadenosine phosphosulfate + Indoxyl => adenosine 3,5-bismonophosphate(4-) + Indoxyl sulfate
